A compound

## Properties
Formula: C10H16
Exact mass: 136.1252
Mol weight: 136.23

## Reactions
Geranyl diphosphate <=> this compound + Diphosphate (R09975, EC 4.2.3.122)

Name of this compound: (+)-beta-Pinene
KEGG compound C20244
Also called: (1R,5R)-6,6-Dimethyl-2-methylenebicyclo[3.1.1]hept-2-ene

## Cross-references
CAS: 19902-08-0
PubChem: 163311987
